MNXR103528: RE1631

Reaction: S-adenosyl-L-homocysteine (MNXM1102167) + 2-Hydroxy-3-methoxyestrone (MNXM1363408) + H(+) (MNXM1) = S-adenosyl-L-methionine (MNXM1363767) + 2-hydroxyestrone (MNXM735147)
Mass and charge balanced.
Compounds:
- S-adenosyl-L-homocysteine (MNXM1102167; chebi:57856), C14H20N6O5S, charge 0, SMILES NC1=NC=NC2=C1N=CN2[C@@H]1O[C@H](CSCC[C@H]([NH3+])C(=O)[O-])[C@@H](O)[C@H]1O
- 2-Hydroxy-3-methoxyestrone (MNXM1363408; chebi:166764), C19H24O3, charge 0, SMILES COC1=CC2=C(C=C1O)C1CC[C@@]3(C)C(=O)CCC3C1CC2
- H(+) (MNXM1; mnx:PROTON), H, charge 1, SMILES [H+]
- S-adenosyl-L-methionine (MNXM1363767; chebi:59789), C15H23N6O5S, charge 1, SMILES C[S+](CC[C@H]([NH3+])C(=O)[O-])C[C@H]1O[C@@H](N2C=NC3=C2N=CN=C3N)[C@H](O)[C@@H]1O
- 2-hydroxyestrone (MNXM735147; chebi:1156), C18H22O3, charge 0, SMILES C[C@]12CC[C@@H]3C4=C(C=C(O)C(O)=C4)CC[C@H]3[C@@H]1CCC2=O

The same reaction in each source database:
- BiGG RE1631C (RE1631): S-Adenosyl-L-homocysteine + H+ + 2-hydroxy-3-methoxyestrone = S-Adenosyl-L-methionine + 2-Hydroxyestrone
- VMH RE1631C: S-Adenosyl-L-methionine + 2-Hydroxyestrone => h + S-Adenosyl-L-homocysteine + 2-hydroxy-3-methoxyestrone
